Relations of Homo sapiens 5-aminopentanoic acid zwitterion in HumanCyc, through Pathway Commons
The pairs below are inferred automatically from reactions and complexes. Any citations are for those, not for the pair itself.

5-aminopentanoic acid zwitterion is produced from 6-amino-2-oxohexanoic acid zwitterion; hydrogen peroxide.